Caption: Methionine cycle and glutathione biosynthesis. Methionine serves as the starting material for a variety of different biologically important compounds, including SAM, SAH, and cysteine. Under normal conditions, regular dietary intake of methionine offsets losses to the transsulfuration pathway. Under conditions of oxidative stress, when the demand for glutathione may exceed the capacity of the cell to produce it, there is a net reduction of the methionine pool, leading to an insufficiency of SAM and SAH that likely has significant effects on downstream epigenetic events. BHMT, betaine-homocysteine methyltransferase; MTase, generalized methyltransferase. SAH, S-adenosyl homocysteine.
Paper: The Redox Basis of Epigenetic Modifications: From Mechanisms to Functional Consequences. Anthony R. Cyr, et al. Antioxid Redox Signal. 2011 Jul 15;15(2):551-589. PMC3118659, F12
Pathway figure: Methionine cycle and glutathione biosynthesis
